EC 1.7.1.B4: azobenzene reductase [NADH] (BRENDA)

Protein:
- strain isolated from pristine alkaline Crater Lake of Lonar, India; Bacillus badius [Misal 2011]

Reaction and mechanism:
- N,N-dimethyl-1,4-phenylenediamine + aniline + 2 NAD+ = 4-(dimethylamino)azobenzene + 2 NADH + 2 H+ (the reaction occurs in the reverse direction to that shown above. Other azo dyes, such as tartrazine, Acid Orange, Orange Yellow and Fast Red E can also be reduced.specific for NAD+, does not use FAD or FMN); Bacillus badius [Misal 2011]

Substrates and products:
- acid orange II + NADH + H+ -> ? + NAD+; Bacillus badius [Misal 2011]
- amaranth + NADH + H+ -> ? + NAD+ (best substrate); Bacillus badius [Misal 2011]
- fast red E + NADH + H+ -> ? + NAD+; Bacillus badius [Misal 2011]
- orange 2R + NADH + H+ -> ? + NAD+; Bacillus badius [Misal 2011]
- orange 37 + NADH + H+ -> ? + NAD+; Bacillus badius [Misal 2011]
- orange M2R + NADH + H+ -> ? + NAD+; Bacillus badius [Misal 2011]
- orange yellow + NADH + H+ -> ? + NAD+; Bacillus badius [Misal 2011]
- red HE3B + NADH + H+ -> ? + NAD+; Bacillus badius [Misal 2011]
- red HE7B + NADH + H+ -> ? + NAD+; Bacillus badius [Misal 2011]
- red M5B + NADH + H+ -> ? + NAD+; Bacillus badius [Misal 2011]
- red M8B + NADH + H+ -> ? + NAD+; Bacillus badius [Misal 2011]
- sunset yellow + NADH + H+ -> ? + NAD+; Bacillus badius [Misal 2011]
- tartrazine + NADH + H+ -> ? + NAD+; Bacillus badius [Misal 2011]

Cofactors:
- no FAD or FMN, no reaction with NADPH; Bacillus badius [Misal 2011]
- NADH (specific); Bacillus badius [Misal 2011]

Specific activity:
- 0.371 µmol/min/mg (pH not specified in the publication, temperature not specified in the publication); Bacillus badius [Misal 2011]

Subunits:
- x * 43000, SDS-PAGE; Bacillus badius [Misal 2011]

Molecular weight:
- 43000 Da (x * 43000, SDS-PAGE); Bacillus badius [Misal 2011]

pH optimum:
- 7.4; Bacillus badius [Misal 2011]

Temperature optimum:
- 60 °C; Bacillus badius [Misal 2011]

Purification:
- partial; Bacillus badius [Misal 2011]

Application:
- degradation (strain is able to decolorize azo dyes up to 1000 mg /l in 24 h under aerobic conditions. Cell extracts show NADH dependent oxygen-insensitive azoreductase activity); Bacillus badius [Misal 2011]

References:
[Misal 2011] Misal, S.; Lingojwar, D.; Shinde, R.; Gawai, K. Purification and characterization of azoreductase from alkaliphilic strain Bacillus badius (2011), Process Biochem., 46, 1264-1269.